N-desmethyltoremifene
Sus scrofa, Comparative Toxicogenomics Database, MeSH C062264

Effects on cell and tissue processes:
- [deoxynivalenol affects regulation of cellular metabolic process] which results in decreased abundance of N-desmethyltoremifene, in Intestinal Mucosa, Cell Line (PMID 35307453)
